MNXR119572: propanal dehydrogenase (CoA-propanoylating)

Reaction: NADH (MNXM10) + H(+) (MNXM1) + (R)-lactoyl-CoA (MNXM726794) = CoA (MNXM727276) + NAD(+) (MNXM8) + (R)-lactaldehyde (MNXM909)
Mass and charge balanced.
EC numbers: 1.2.1.87 (propanal dehydrogenase (CoA-propanoylating))

The same reaction in each source database:
- MetaCyc RXN-15728: (R)-lactaldehyde + coenzyme A + NAD+ <=> (R)-lactoyl-CoA + NADH + H+
- ModelSEED rxn42716: NAD + CoA + D-Lactaldehyde = NADH + H+ + D-lactoyl-CoA
